glycine decarboxylation via glycine cleavage system (Dmel)
Organism: Drosophila melanogaster
Type: Gene Ontology causal activity model
Gene products: Dld, Gcst, Gldc, ppl

Activities:
1. glycine dehydrogenase (decarboxylating) activity, enabled by Gldc [sequence similarity: GO_REF:0000024]
   input: glycine zwitterion (located in mitochondrial matrix) [GO_REF:0000024]
   occurs in: mitochondrial matrix [GO_REF:0000024]
   part of: glycine decarboxylation via glycine cleavage system [GO_REF:0000024]
   provides input for step 4 (ppl molecular carrier activity) [sequence similarity: GO_REF:0000024]

2. aminomethyltransferase activity, enabled by Gcst [sequence similarity: GO_REF:0000024]
   N(6)-[(R)-S(8)-ammoniomethyldihydrolipoyl]-L-lysine(1+) residue + (6S)-5,6,7,8-tetrahydrofolate(2-) => (6R)-5,10-methylenetetrahydrofolate(2-) + N(6)-[(R)-dihydrolipoyl]-L-lysine residue [GO_REF:0000024]
   occurs in: mitochondrial matrix [GO_REF:0000024]
   part of: glycine decarboxylation via glycine cleavage system [GO_REF:0000024]

3. dihydrolipoyl dehydrogenase (NADH) activity, enabled by Dld [sequence similarity: GO_REF:0000024]
   N(6)-[(R)-dihydrolipoyl]-L-lysine residue => N(6)-[(R)-lipoyl]-L-lysine residue [GO_REF:0000024]
   occurs in: mitochondrial matrix [GO_REF:0000024]
   part of: glycine decarboxylation via glycine cleavage system [GO_REF:0000024]

4. molecular carrier activity, enabled by ppl [sequence similarity: GO_REF:0000024]
   N(6)-[(R)-lipoyl]-L-lysine residue => N(6)-[(R)-S(8)-ammoniomethyldihydrolipoyl]-L-lysine(1+) residue [GO_REF:0000024]
   occurs in: mitochondrial matrix [GO_REF:0000024]
   part of: glycine decarboxylation via glycine cleavage system [GO_REF:0000024]